RHEA:35135: L-alanyl-L-glutamate(out) = L-alanyl-L-glutamate(in)

Left side:
- L-alanyl-L-glutamate [L-alanyl-L-glutamate(1−)] (outside): CHEBI:61396; formula C8H13N2O5, charge -1; SMILES C[C@H]([NH3+])C(=O)N[C@@H](CCC(=O)[O-])C(=O)[O-]
Right side:
- L-alanyl-L-glutamate [L-alanyl-L-glutamate(1−)] (inside): CHEBI:61396; formula C8H13N2O5, charge -1; SMILES C[C@H]([NH3+])C(=O)N[C@@H](CCC(=O)[O-])C(=O)[O-]
Reaction SMILES (left to right): C[C@H]([NH3+])C(=O)N[C@@H](CCC(=O)[O-])C(=O)[O-]>>C[C@H]([NH3+])C(=O)N[C@@H](CCC(=O)[O-])C(=O)[O-]
Status: approved, transport across a membrane, chemically balanced.
